Lysine biosynthesis (pathway)

ModelSEED model template for archaea, version 6. Each reaction is followed by the functional roles that bring it into a model.

NAD + Homoisocitrate => NADH + CO2 + 2-Oxoadipate (rxn01419; conditional)
  requires: Homoisocitrate dehydrogenase (EC 1.1.1.87) OR isocitrate---homoisocitrate dehydrogenase (EC 1.1.1.286) OR Coenzyme B synthesis from 2-oxoglutarate: steps 5, 9, and 13
H2O + N-acetyl-LL-2,6-diaminopimelate <=> Acetate + LL-2,6-Diaminopimelate (rxn01972; conditional)
  requires: N-acetyl-L,L-diaminopimelate deacetylase (EC 3.5.1.47)
LL-2,6-Diaminopimelate <=> meso-2,6-Diaminopimelate (rxn01974; conditional)
  requires: Diaminopimelate epimerase alternative form predicted for S.aureus (EC 5.1.1.7) OR Diaminopimelate epimerase (EC 5.1.1.7)
H+ + meso-2,6-Diaminopimelate => CO2 + L-Lysine (rxn00313; conditional)
  requires: Diaminopimelate decarboxylase (EC 4.1.1.20) OR (Orn/DAP/Arg family decarboxylase AND Orn/DAP/Arg decarboxylase family protein)
L-Lysine <=> (2R,3R)-3-methylornithine (rxn19159; conditional)
  requires: Proline 2-methylase for pyrrolysine biosynthesis
H2O + N-Succinyl-L-2,6-diaminopimelate <=> Succinate + LL-2,6-Diaminopimelate (rxn01973; conditional)
  requires: N-succinyl-L,L-diaminopimelate desuccinylase (EC 3.5.1.18) OR (Acetylornithine deacetylase/Succinyl-diaminopimelate desuccinylase and related deacylases AND Succinyl-diaminopimelate desuccinylase)
2-Oxoglutarate + LL-2,6-Diaminopimelate => H2O + L-Glutamate + H+ + tetrahydrodipicolinate (rxn07441; conditional)
  requires: L,L-diaminopimelate aminotransferase (EC 2.6.1.83) OR LL-diaminopimelate aminotransferase (EC 2.6.1.83), predicted alternative OR L,L-diaminopimelate aminotransferase (EC 2.6.1.83), DapL2 type OR L,L-diaminopimelate aminotransferase (EC 2.6.1.83), methanococcal
NAD + tetrahydrodipicolinate <=> NADH + H+ + Dihydrodipicolinate (rxn02928; conditional)
  requires: Dihydrodipicolinate reductase (EC 1.3.1.26)
NADP + tetrahydrodipicolinate <=> NADPH + H+ + Dihydrodipicolinate (rxn02929; conditional)
  requires: 4-hydroxy-tetrahydrodipicolinate reductase (EC 1.17.1.8)
ATP + L-2-Aminoadipate => PPi + alpha-Aminoadipoyl-C6-AMP (rxn02224; conditional)
  requires: L-aminoadipate-semialdehyde dehydrogenase small subunit (EC 1.2.1.31) OR L-aminoadipate-semialdehyde dehydrogenase large subunit (EC 1.2.1.31)
ATP + L-2-Aminoadipate + alpha-Aminoadipate carrier protein LysW <=> ADP + Phosphate + H+ + LysW-gamma-L-alpha-aminoadipate (rxn16617; conditional)
  requires: alpha-aminoadipate--LysW ligase (EC 6.3.2.43)
ATP + LysW-gamma-L-alpha-aminoadipate <=> ADP + LysW-gamma-L-alpha-aminoadipyl 6-phosphate (rxn16618; conditional)
  requires: [LysW]-aminoadipate kinase
NADPH + H+ + LysW-gamma-L-alpha-aminoadipyl 6-phosphate => NADP + Phosphate + LysW-gamma-L-alpha-aminoadipate 6-semialdehyde (rxn16619; conditional)
  requires: N-acetyl-gamma-aminoadipyl-phosphate reductase (EC 1.2.1.-) OR [LysW]-L-2-aminoadipate 6-phosphate reductase
L-Glutamate + LysW-gamma-L-alpha-aminoadipate 6-semialdehyde <=> 2-Oxoglutarate + LysW-gamma-L-lysine (rxn16620; conditional)
  requires: [LysW]-aminoadipate semialdehyde transaminase
2-Oxoglutarate + N-acetyl-LL-2,6-diaminopimelate <=> L-Glutamate + L-2-Acetamido-6-oxopimelate (rxn03086; conditional)
  requires: N-acetyl-L,L-diaminopimelate aminotransferase (EC 2.6.1.-)
H2O + Acetyl-CoA + tetrahydrodipicolinate => CoA + L-2-Acetamido-6-oxopimelate (rxn03030; conditional)
  requires: 2,3,4,5-tetrahydropyridine-2,6-dicarboxylate N-acetyltransferase (EC 2.3.1.89)
Homocitrate <=> H2O + cis-Homoaconitate (rxn02466; conditional)
  requires: Methanogen homoaconitase, large subunit (EC 4.2.1.114) AND Methanogen homoaconitase, small subunit (EC 4.2.1.114)
Homoisocitrate <=> H2O + cis-Homoaconitate (rxn03034; conditional)
  requires: Methanogen homoaconitase, large subunit (EC 4.2.1.114) AND Methanogen homoaconitase, small subunit (EC 4.2.1.114)
H2O + NAD + (2R,3R)-3-methylornithinyl-N6-lysine <=> NADH + NH3 + H+ + (2R,3R)-3-methylglutamyl-5-semialdehyde-N6-lysine (rxn39967; conditional)
  requires: Proline reductase for pyrrolysine biosynthesis
Pyruvate + L-Aspartate4-semialdehyde => H2O + H+ + (2S,4S)-4-Hydroxy-2,3,4,5-tetrahydrodipicolinate (rxn40037; conditional)
  requires: 4-hydroxy-tetrahydrodipicolinate synthase (EC 4.3.3.7) AND Dihydrodipicolinate synthase family protein bll7272 AND dihydrodipicolinate synthetase AND Dihydrodipicolinate synthase family protein PP2639 AND Dihydrodipicolinate synthase family AND Dihydrodipicolinate synthase family PA0223 AND Dihydrodipicolinate synthase family protein RL4423 AND Dihydrodipicolinate synthase family protein APECO1_1389
H2O + NAD + tetrahydrodipicolinate <=> NADH + H+ + (2S,4S)-4-Hydroxy-2,3,4,5-tetrahydrodipicolinate (rxn39451; conditional)
  requires: 4-hydroxy-tetrahydrodipicolinate reductase (EC 1.17.1.8)
H2O + Succinyl-CoA + tetrahydrodipicolinate => CoA + N-Succinyl-L-2-amino-6-oxopimelate (rxn03031; conditional)
  requires: 2,3,4,5-tetrahydropyridine-2,6-dicarboxylate N-succinyltransferase (EC 2.3.1.117)
2-Oxoglutarate + N-Succinyl-L-2,6-diaminopimelate <=> L-Glutamate + N-Succinyl-L-2-amino-6-oxopimelate (rxn03087; conditional)
  requires: N-succinyl-L,L-diaminopimelate aminotransferase alternative (EC 2.6.1.17) OR N-succinyl-L,L-diaminopimelate aminotransferase (EC 2.6.1.17) OR N-succinyldiaminopimelate aminotransferase (EC 2.6.1.17) OR N-succinyl-L,L-diaminopimelate aminotransferase (EC 2.6.1.17), type 2 OR succinyldiaminopimelate transaminase (EC 2.6.1.17)
H2O + NADP + meso-2,6-Diaminopimelate <=> NADPH + NH3 + H+ + L-2-Amino-6-oxopimelate (rxn01991; conditional)
  requires: Meso-diaminopimelate D-dehydrogenase (EC 1.4.1.16)
L-2-Amino-6-oxopimelate => H2O + H+ + tetrahydrodipicolinate (rxn03012; spontaneous)
ATP + meso-2,6-Diaminopimelate + UDP-N-acetylmuramoyl-L-alanyl-D-glutamate => ADP + Phosphate + H+ + UDP-N-acetylmuramoyl-L-alanyl-D-gamma-glutamyl-meso-2-6-diaminopimelate (rxn02011; conditional)
  requires: UDP-N-acetylmuramoylalanyl-D-glutamate--2,6-diaminopimelate ligase (EC 6.3.2.13) OR UDP-N-acetylmuramoyl-dipeptide--2,6-diaminopimelate ligase (EC 6.3.2.13)
ATP + Ala-Ala + UDP-N-acetylmuramoyl-L-alanyl-D-gamma-glutamyl-meso-2-6-diaminopimelate => ADP + Phosphate + H+ + UDP-N-acetylmuramoyl-L-alanyl-D-glutamyl-6-carboxy-L-lysyl-D-alanyl- D-alanine (rxn03164; conditional)
  requires: UDP-N-acetylmuramoylalanyl-D-glutamyl-2,6-diaminopimelate--D-alanyl-D-alanine ligase (EC 6.3.2.10) OR UDP-N-acetylmuramoyl-tripeptide--D-alanyl-D-alanine ligase (EC 6.3.2.10)
NADPH + H+ + Aminoadip.-S <=> NADP + 2-Aminoadipate 6-semialdehyde + Holo-Lys2 (rxn06675; conditional)
  requires: L-aminoadipate-semialdehyde dehydrogenase small subunit (EC 1.2.1.31) AND L-aminoadipate-semialdehyde dehydrogenase large subunit (EC 1.2.1.31)
alpha-Aminoadipoyl-C6-AMP + Holo-Lys2 => AMP + H+ + Aminoadip.-S (rxn06802; conditional)
  requires: L-aminoadipate-semialdehyde dehydrogenase small subunit (EC 1.2.1.31) AND L-aminoadipate-semialdehyde dehydrogenase large subunit (EC 1.2.1.31)
H2O + LysW-gamma-L-lysine => L-Lysine + alpha-Aminoadipate carrier protein LysW (rxn16621; conditional)
  requires: [LysW]-lysine hydrolase
H2O + NADP + tetrahydrodipicolinate <=> NADPH + H+ + (2S,4S)-4-Hydroxy-2,3,4,5-tetrahydrodipicolinate (rxn39452; conditional)
  requires: 4-hydroxy-tetrahydrodipicolinate reductase (EC 1.17.1.8)